(3S,5S)-3,5-Diaminocaproate (cpd00874) in ModelSEED biochemistry

formula C6H15N2O2, charge 1, mass 147.0; SMILES C[C@@H]([NH3+])C[C@@H]([NH3+])CC(=O)[O-]; InChIKey NGDLSXMSQYUVSJ-RFZPGFLSSA-O

Synonyms: (3R,5R)-3,5-diammoniohexanoate; (3S,5S)-3,5-Diaminohexanoate; D-erythro-3,5-diaminohexanoate; L-erythro-3,5-Diaminocaproate; L-erythro-3,5-Diaminohexanoate

KEGG C01186; MetaCyc CPD-7703

Formed in:
- L-beta-Lysine <=> (3S,5S)-3,5-Diaminocaproate (rxn02344, EC 5.4.3.3)
Consumed in:
- H2O + NAD + (3S,5S)-3,5-Diaminocaproate <=> NADH + NH3 + H+ + (S)-5-Amino-3-oxohexanoate (rxn02403, EC 1.4.1.11)